Ortholog: fumarate---(S)-2,3-diaminopropanoate ligase
KEGG ortholog K22113
Symbol: ddaG
EC: 6.3.2.46

Reactions catalysed:
- ATP + Fumarate + L-2,3-Diaminopropanoate <=> AMP + Diphosphate + N3-Fumaroyl-L-2,3-diaminopropanoate (R10940)

Pathways:
- Biosynthesis of various antibiotics (map00998)
- Metabolic pathways (map01100)
- Biosynthesis of secondary metabolites (map01110)

Modules:
- Dapdiamides biosynthesis, L-2,3-diaminopropanoate => dapdiamide A/B/C (M00904)

Functional classification:
- Enzymes > 6. Ligases > 6.3  Forming carbon-nitrogen bonds > 6.3.2  Acid-D-amino-acid ligases (peptide synthases) > 6.3.2.46  fumarate---(S)-2,3-diaminopropanoate ligase

Cross-references:
- RN: R10940

References:
- Hollenhorst MA et al. The ATP-dependent amide ligases DdaG and DdaF assemble the fumaramoyl-dipeptide scaffold of the dapdiamide antibiotics. Biochemistry 48:10467-72 (2009) doi:10.1021/bi9013165
